# Molybdopterin synthase sulfur carrier subunit (moaD, b0784, UniProt P30748); also called MPT synthase subunit 1, Molybdenum cofactor biosynthesis protein D, Molybdopterin-converting factor small subunit, Molybdopterin-converting factor subunit 1, Sulfur carrier protein moaD

Organism: Escherichia coli K-12 MG1655
General function: Involved in Mo-molybdopterin cofactor biosynthetic process
Specific function: Involved in sulfur transfer in the conversion of molybdopterin precursor Z to molybdopterin

## Reactions
Cyclic pyranopterin monophosphate + Water + thiocarboxylated small subunit of molybdopterin synthase => 4 Hydrogen ion + 2 thiocarboxylated small subunit of molybdopterin synthase + Molybdopterin
Cyclic pyranopterin monophosphate + Copper + 2 MoaD Protein with thiocarboxylate => 5 Hydrogen ion + 2 MoaD Protein with carboxylate + Molybdopterin
IscS with bound sulfur + MoaD Protein with bound AMP + NADH => Adenosine monophosphate + IscS sulfur acceptor protein + MoaD Protein with thiocarboxylate + NAD

## Metabolites
Adenosine monophosphate; Copper; Cyclic pyranopterin monophosphate; Hydrogen ion; Molybdopterin; NAD; NADH; Water

## Gene Ontology
Process: cellular metabolic process; coenzyme biosynthetic process; coenzyme metabolic process; cofactor metabolic process; metabolic process; Mo-molybdopterin cofactor biosynthetic process; sulfur metabolic process

## References
PMID 9278503, PMID 16738553, PMID 11713534, PMID 11463785, PMID 8905232, PMID 8514782, PMID 8361352, PMID 11135669, PMID 12571227, PMID 17223713, PMID 19946146